Reaction: Phosphatidylethanolamine(18:1(9Z)/18:2(9Z,12Z)) (MNXM1093879) + 1,2-dihexadecanoyl-sn-glycerol (MNXM3132) = Triacylglycerol (16:0/16:0/18:2(9Z,12Z)) (MNXM1094174) + 1-Oleoylglycerophosphoethanolamine (Delta 9) (MNXM9584)
Not balanced or not checked.

The same reaction in each source database:
- BiGG: 1-Acyl-sn-glycero-3-phosphoethanolamine (n-C18:1) + Triacylglycerol (16:0/16:0/18:2(9Z,12Z)) = 1,2-Diacyl-sn-glycerol (dihexadecanoyl, n-C16:0) + Phosphatidylethanolamine(18:1(9Z)/18:2(9Z,12Z))

Names: Phospholipid: diacylglycerol acyltransferase (16:0/16:0/18:2(9Z,12Z))

Source identifiers: BiGG PLDAGAT_PALM_PALM_LNA_PE_14_c
MetaNetX MNXR162072
